Pathway figure: Assessment of the main signaling pathways involved in the combined therapy of hepatocellular carcinoma using Sorafenib and NK cells in xenograft mice model
Paper: Assessment of the main signaling pathways involved in the combined therapy of hepatocellular carcinoma using Sorafenib and NK cells in xenograft mice model. Faezeh Hosseinzadeh, et al. Toxicol Rep. 2025 Dec;15(NA). PMC12495289, F1
Possible Homo sapiens genes, matched automatically to the figure's text: EGFR, FLT3, FAS, CTNNB1, MTOR, MYC
Possible Mus musculus genes, matched automatically to the figure's text: Fasl, Egfr, Flt3, ras, Fas, Ctnnb1, Mtor, Myc

Caption: The schematic diagram of the key signaling pathways in liver cancer initiation and progression affected by Sorafenib or NK cells
